MNXR202566: reaction in the MetaNetX namespace

Reaction: (9Z)-octadecenoate (MNXM1364393) + H(+) (MNXM1) + 2-(9Z-octadecenoyl)-sn-glycero-3-phospho-1D-myo-inositol (MNXM473892) = 1,2-di-(9Z-octadecenoyl)-sn-glycero-3-phospho-1D-myo-inositol (MNXM1372200) + H2O (WATER)
Mass and charge balanced.
Compounds:
- (9Z)-octadecenoate (MNXM1364393; chebi:30823), C18H33O2, charge -1, SMILES CCCCCCCC/C=C\CCCCCCCC(=O)[O-]
- H(+) (MNXM1; mnx:PROTON), H, charge 1, SMILES [H+]
- 2-(9Z-octadecenoyl)-sn-glycero-3-phospho-1D-myo-inositol (MNXM473892; chebi:195487), C27H50O12P, charge -1, SMILES CCCCCCCC/C=C\CCCCCCCC(=O)O[C@H](CO)COP(=O)([O-])O[C@@H]1[C@H](O)[C@H](O)[C@@H](O)[C@H](O)[C@H]1O
- 1,2-di-(9Z-octadecenoyl)-sn-glycero-3-phospho-1D-myo-inositol (MNXM1372200; chebi:195485), C45H82O13P, charge -1, SMILES CCCCCCCC/C=C\CCCCCCCC(=O)OC[C@H](COP(=O)([O-])O[C@@H]1[C@H](O)[C@H](O)[C@@H](O)[C@H](O)[C@H]1O)OC(=O)CCCCCCC/C=C\CCCCCCCC
- H2O (WATER; mnx:WATER), H2O, charge 0, SMILES [H]O[H]

The same reaction in each source database:
- Rhea 76979: 1,2-di-(9Z-octadecenoyl)-sn-glycero-3-phospho-1D-myo-inositol + H2O = 2-(9Z-octadecenoyl)-sn-glycero-3-phospho-1D-myo-inositol + (9Z)-octadecenoate + H(+)
